ZC3H3 (Homo sapiens): relations recorded in Comparative Toxicogenomics Database
Pathway Commons computed the links between genes from records about chemicals. Many just mean that two genes share a chemical or a treatment in the cited papers.

ZC3H3 has its expression controlled by TP53 [PMID 19363521].
ZC3H3 is affected by 5-aza-2'-deoxycytidine [PMID 19363521]; 5-fluorouracil [PMID 16584549]; Arsenic [PMID 25304211]; FR900359 [PMID 37730182]; N(alpha)-methyl-L-tryptophan [PMID 31054353]; aflatoxin B1 [PMID 20106945, 30157460]; benzo[a]pyrene [PMID 30157460, 32234424]; bisphenol A [PMID 31601247]; caffeine [PMID 35688186]; cyclosporin A [PMID 20106945]; dicrotophos [PMID 28302478]; fonofos [PMID 22847954]; hydralazine [PMID 17183730]; parathion [PMID 22847954]; sunitinib [PMID 31533062]; terbufos [PMID 22847954]; valproic acid [PMID 17183730, 29154799].